Candidate Homo sapiens genes, from OCR of the figure and alias matching: CXCL8, IFNG, CCL2, REL, RELA

Caption: Interactomic analysis by ingenuity pathway analysis (IPA) of significant molecules. The interactome shows the close functional association between significant cytokines (indicated with green symbols) as well as the paths in which other functionally relevant molecules are also involved (indicated with white symbols). In detail, the cytokines reported are CXCL8 (C-X-C motif ligand 8), CCL2 (C-C motif ligand 2), VEGF (vascular endothelial growth factor), IFNG (interferon gamma), CXCL10 (C-X-C motif ligand 10), and TNF (tumor necrosis factor alpha). Moreover, three HUB nodes such as ESR1 (estrogen receptor 1), NF-κB (nuclear factor kappa B), and RELA (v-rel avian reticuloendotheliosis viral oncogene homolog A) subunits are indicated by cyan symbols.
Paper: Anti-Inflammatory Effects of a Methanol Extract from the Marine Sponge Geodia cydonium on the Human Breast Cancer MCF-7 Cell Line. Susan Costantini, et al. Mediators Inflamm. 2015;2015:204975. PMC4600500, F4
Pathway figure: Interactomic analysis by ingenuity pathway analysis (IPA) of significant molecules
